# Cobalamin regulon

Organism: Burkholderia pseudomallei K96243
Source: RegPrecise 3
Regulator type: RNA regulatory element
Size: 13 genes in 3 operons
Method: comparative genomics reconstruction; positions are relative to the first gene's start codon

Regulated operons:
Operon cobG-cbiC-cbiL-cbiGH
  Element: TACAGCGTCCGTCGA... at -309 (score 68.1)
  cobG (BPSL1759): Cobalamin biosynthesis protein CobG
  cbiC (BPSL1760): Cobalt-precorrin-8x methylmutase (EC 5.4.1.2)
  cbiL (BPSL1761): Cobalt-precorrin-2 C20-methyltransferase (EC 2.1.1.130)
  cbiGH (BPSL1762): Cobalamin biosynthesis protein CbiG / Cobalt-precorrin-3b C17-methyltransferase
Operon hoxN-cobW-cobN
  Element: CGTTTCGGTGCTCGC... at -586 (score 37.8)
  hoxN (BPSL1770): HoxN/HupN/NixA family cobalt transporter
  cobW (BPSL1769): CobW GTPase involved in cobalt insertion for B12 biosynthesis
  cobN (BPSL1768): CobN component of cobalt chelatase involved in B12 biosynthesis
Operon btuB-btuC-btuD-cobT-cobS-cobC
  Element: TAAACTGGCGCCGCC... at -335 (score 17.7)
  btuB (BPSL0976): Outer membrane vitamin B12 receptor BtuB
  btuC (BPSL0977): ABC-type cobalamin transport system, permease component
  btuD (BPSL0978): ABC-type cobalamin transport system, ATPase components
  cobT (BPSL0979): Nicotinate-nucleotide--dimethylbenzimidazole phosphoribosyltransferase (EC 2.4.2.21)
  cobS (BPSL0980): Cobalamin-5-phosphate synthase CobS
  cobC (BPSL0981): Alpha-ribazole-5'-phosphate phosphatase (EC 3.1.3.73)

Biological process: Cobalamin biosynthesis
Effector: Adenosylcobalamin
Regulator family: RF00174
Regulog: Cobalamin - Burkholderia
